ceritinib
Rattus norvegicus, Comparative Toxicogenomics Database, MeSH C586847

Effects on cell and tissue processes:
- ceritinib results in increased activation of cysteine-type endopeptidase activity involved in apoptotic process, in Hepatocytes, Cells, Cultured (PMID 29655783)
- ceritinib results in decreased ATP biosynthetic process, in Hepatocytes, Cells, Cultured (PMID 29655783)
- ceritinib results in increased negative regulation of cell population proliferation, in Neuroglia, Cell Line, Tumor (PMID 32668280)
